Hematopoietic prostaglandin D synthase (gene HPGDS, UniProt O35543, HMDBP12771); also called H-PGDS, GST class-sigma, Glutathione S-transferase, Glutathione-dependent PGD synthase, Glutathione-requiring prostaglandin D synthase, Prostaglandin-H2 D-isomerase

Organism: Rattus norvegicus
EC: 5.3.99.2, 2.5.1.18
Specific function: Bifunctional enzyme which catalyzes both the conversion of PGH2 to PGD2, a prostaglandin involved in smooth muscle contraction/relaxation and a potent inhibitor of platelet aggregation, and the conjugation of glutathione with a wide range of aryl halides and organic isothiocyanates. Also exhibits low glutathione-peroxidase activity towards cumene hydroperoxide.
Domains: GST_N (PF02798), GST_C_3 (PF14497)

Reactions
(5Z,13E,15S)-9-alpha,11-alpha-epidioxy-15-hydroxyprosta-5,13-dienoate = (5Z,13E,15S)-9-alpha,15-dihydroxy-11-oxoprosta-5,13-dienoate (experimental data)
RX+Glutathione = HX+R-S-glutathione (experimental data)
Prostaglandin H2 = Prostaglandin D2 (experimental data; R02266)

Associated metabolites
Cumene hydroperoxide

Pathways
Arachidonic acid metabolism (map00590); Chemical carcinogenesis - DNA adducts (map05204); Drug metabolism - cytochrome P450 (map00982); Glutathione metabolism (map00480); Metabolism of xenobiotics by cytochrome P450 (map00980)

Gene Ontology
Biological process: glutathione metabolic process; prostaglandin biosynthetic process; negative regulation of male germ cell proliferation; prostaglandin metabolic process
Cellular component: cytosol; nucleoplasm
Molecular function: magnesium ion binding; protein homodimerization activity; calcium ion binding; glutathione transferase activity; prostaglandin-D synthase activity

References
PMID 15489334, PMID 11672424, PMID 16547010, PMID 9323136, PMID 10871602